C1b-C1x:O2b+*-*+C1z:C1c-C5x; C1c-C5x:*-*:C1b+C1c+O1a-C1x+C1y+O5x; C5a-C1z:*-C1x:C1b+C6a+O5a-C1x+C6a+O1a
KEGG reaction class RC00847 (atom-type changes at the reaction centre, the different atoms and the matched atoms)

## Substrate-product pairs
  3-Dehydroquinate / 2-Dehydro-3-deoxy-D-arabino-heptonate 7-phosphate
  AminoDAHP / AminoDHQ

## Reactions
  2-Dehydro-3-deoxy-D-arabino-heptonate 7-phosphate <=> 3-Dehydroquinate + Orthophosphate (R03083)
  AminoDAHP <=> AminoDHQ + Orthophosphate (R06592)

## Pathways
  Phenylalanine, tyrosine and tryptophan biosynthesis (rn00400)
  Biosynthesis of ansamycins (rn01051)
  Metabolic pathways (rn01100)
  Biosynthesis of secondary metabolites (rn01110)
  Biosynthesis of amino acids (rn01230)

## Orthologs
  3-dehydroquinate synthase [EC:4.2.3.4] (K01735)
  shikimate kinase / 3-dehydroquinate synthase [EC:2.7.1.71 4.2.3.4] (K13829)
  pentafunctional AROM polypeptide [EC:4.2.3.4 4.2.1.10 1.1.1.25 2.7.1.71 2.5.1.19] (K13830)
  5-deoxy-5-amino-3-dehydroquinate synthase (K16020)
